Pathway figure: Canonical PI3K-mTOR and GATOR1 signaling pathway and mTORC1-independent pathways
Paper: Convergent and Divergent Mechanisms of Epileptogenesis in mTORopathies. Lena H. Nguyen, et al. Front Neuroanat. 2021;15:664695. PMC8064518, F1
Automatic matches of the figure's words to Homo sapiens gene names (unchecked): MTOR, PTEN, RHEB, TSC2, TSC1, DEPDC5, NPRL3, PDK1, NPRL2, FOXG1, FLNA

Caption: Schematic diagram of the canonical PI3K-mTOR and GATOR1 signaling pathway and mTORC1-independent pathways. (Left) The canonical PI3K-mTOR signaling pathway, the GATOR1 complex, and several mTORC1 downstream effectors are shown. mTORC1 regulates mRNA translation and protein synthesis via direct phosphorylation of S6K1/2 and 4E-BP1/2. mTORC1 also regulates energy metabolism and autophagy, as well as other processes not shown here. (Right, top) A summary of the PI3K-mTOR and GATOR1 gene variants discussed in this review is depicted. These variants converge on mTORC1 hyperactivation, leading to cortical mislamination, neuron dysmorphogenesis, and epilepsy. (Right, bottom) The three mTORC1-independent pathways that are discussed in this review and the associated phenotypes are depicted.
